LIN28A (lin-28 RNA binding posttranscriptional regulator A)
Homo sapiens, TRRUST v2

Content: regulatory links found by sentence-based text mining and checked by hand

Targets, direction not stated (2):
- CCND1 (cyclin D1): PMID 22467868
- CDC25A (cell division cycle 25A): PMID 22467868
